One subsystem of iLF82_1304, a genome-scale metabolic model of Escherichia coli LF82: 1 reaction and 1 gene.

1. Tryptophan transaminase, EC 2.6.1.27
   2-Oxoglutarate + L-Tryptophan <-> L-Glutamate + Indolepyruvate C11H8NO3  (cytosol)
   Genes: tyrB [LF82_2339]
   Rhea 14095, 14094; KEGG R00684; MetaNetX MNXR104947

Subsystem: Tryptophan metabolism